4-tert-octylphenol
Sparidae, Comparative Toxicogenomics Database, MeSH C105260

4-tert-octylphenol binds to protein:
- ESR1 (PMID 19913605)
